A logical model


Species
- IL1_In: levels 0-1; fixed. Interleukin 1 beta [1].   External source of IL-1.
- IL12_In: levels 0-1; fixed. Interleukin 12B (p40) [1].   External source of IL-12.
- IL23_In: levels 0-1; fixed. Interleukin 23 subunit alpha [1].   External source of  IL-23.
- TGFB_In: levels 0-1; fixed. Transforming growth factor beta-1,  TGFB [1].   External source of  TGFB.
- IL6_Aut: levels 0-1. Interleukin 6  [1].   Internal source of  IL-6 produced by the cell.  Experimental validation data.   A novel role for the phosphatidylinositol 3-kinase/AKT pathway in mediating induction of interleukin-6 (IL-6) in response to IL-1 is reported in [2]. Pharmacological inhibition of phosphatidylinositol 3-kinase (PI3K) inhibited IL-6 mRNA and protein production.
- STAT1: levels 0-1. STAT1, signal transducer and activator of transcription 1, Transcription factor [1] [2].   STAT1 is activated by IL12, STAT1 is tyrosine phosphorylated in response to IL12 in PHA-activated human T cells, Figure 1, (Functional data in human cells)   [3].   In STAT3-depleted cells, interleukin IL-6 acquired the capacity to induce apoptosis, correlating with prolonged STAT1 activation and the induction of major histocompatibility complex (MHC) class I expression [4].
- Tbet: levels 0-1. Tbet, T-box 21, TBX21 gene [1].   Tbet is the master Transcription Factor of Th1 lineage [2].   Auto-activated: Fig 5 (Binding and functional data in mice model) [3].  Activated by STAT1: Fig 2 (Functional data in mice model) [4].  NFAT, AP1 and NFKB in combination with STAT1 binds to the TBX21 promoter, Fig 2 [5].   Tbet is inhibited by Blimp1. Blimp1 binds directly at multiple sites in TBX21, Figure 1 (binding data in mice model)  [6].   Tbet is inhibited by RUNX1. Overexpression of Runx1 was sufficient to reverse the inhibitory effects of Tbet on IL17A production by Th17 cells, Figure 6  (F
- IFNg: levels 0-1. Interferon gamma [1].  Interferon gamma secreted by the cell [2].   Tbet and Runx3 cooperate to activate IFNg: Figure 2 and 3, (Binding and functional data in mice model) [3].   Activated by STAT4: Figure 3A (functional data in mice model); Fig 4B and S4 (Binding data) [5].  Activated by NFAT: Figure 1 (Functional data in mice model) [6].  AP1 and STAT4 form a complex that exhibits a stronger force of INFgamma promoter that free alone, Figure 4 and 5 (binding data in mice cell line) [7].   STAT1 binds to IFNg gene and induces its transcription, Figure 2 [8].  Eomes directly up-regulates IFNg e
- IL12RB1: levels 0-1. Interleukin 12 receptor subunit beta 1[1].   IL2RB1 is a subchain of the IL-12 and IL-23 receptors [2].   We consider the constituvely expression of IL12RB1.
- IL12RB2: levels 0-1. Interleukin 12 receptor subunit beta 2 [1].    IL12RB2 is a subchain of the IL-12 receptor [2].   We consider the constituvely expression of IL12RB2.
- IL12R: levels 0-1. Activated by its subchain(s) IL12RB1, IL12RB2 and by its associated cytokine(s) (external IL12).
- STAT4: levels 0-1. STAT4, Transcription factor.   Tyrosine residues on the cytoplasmic segment of  the IL-12RB2 chain are involved in STAT4 tyrosine phosphorylation, Figure 3 (Functional data in mice model and human cells) [4].
- IL1RAP: levels 0-1. Interleukin 1 receptor accessory protein [1].  IL1RAP is a subchain of IL-1, IL-33 and IL-36 receptors [2].  We consider the constituvely expression of IL1RAP.
- IL1R1: levels 0-1. Interleukin 1 receptor type 1[1].  IL1R1 is a subchain of IL-1 receptor [2].  STAT5A  activates IL1R1, is a prediction of  Yosef' model, Supplementary material No. 5  (No experimental validation) [3].   Yosef´model is based on diverse databases including mice, rat and human information like TRED, MSigDB 3.0.
- STAT3: levels 0-1. STAT3, signal transducer and activator of transcription 3, transcription factor [1] [2].   Activated by IL23R: Figure 6A (functional data in Kit225 cells) [3].  Activated by IL1R: Figure 4 (functional data in mice model) [4]. IRAK1, a downstream component of IL1R signaling path is mainly involved in STAT3 activation, Figure 3, [5].   Activated by AP1 and NFKB. PKCO mediated activation of AP-1 and NF-kB for stimulation of the Stat3 promoter, Figure 5 (Functional data in mice model) [6].   It is activated by IL6-gp130 signaling, Figure 1 [7].
- IL21: levels 0-1. IL21, Interleukin [1].   IL21 secreted by the cell [2].   NFAT together with STAT3 and c-MAF activates the transcription of IL21, Figure 4 [3].
- IL17A: levels 0-1. Interleukin IL17A [1].  IL17A secreted by the cell [2].   Is activated by STAT3, Figure 1 (Functional data in mice models) [3].  It is activated by AHR, Figure2 (Functional data in mice model)  [4] .   RORGt in combination with AP1 and  IRF4 binds to the IL17 promoter region to induce transcription; Figure 4 [5].   Blimp1 colocalize with RORGt and STAT3 at IL17A/F loci to enhance their expression. With T cells from the dLNs of mice was demostrated that Blimp1-deficient IL17 producers were not able to co-express GM-CSF and IFN, Figure 2E (Functional data in mice model) [6].  IL17A expression is
- IL17F: levels 0-1. IL17F, Interleukin [1].   IL17F secreted by the cell [2].   Is activated by STAT3, Figure 1 (Functional data in mice models) [3].  STAT4 is required for IL-17 production in response to IL-23 plus IL-18, Figure 5 (Functional data in mice model) [3] .   It is activated by AHR, Figure2 (Functional data in mice model) [4] and Figure [8].   RORGt in combination with AP1, NFAT, IRF4 binds to the IL17 promoter region to induce transcription, Figure 4 [5].   Blimp1 colocalize with RORGt and STAT3 at IL17A/F loci to enhance their expression. With T cells from the dLNs of mice was demostrated that Blimp
- RORGt: levels 0-1. RORGt, RAR related orphan receptor C, Transcription factor [1] [2].    Runx1 induces Rorc expression, Figure 6 (Expression and functional data in mice model) [3].   RORGt is inhibited by Tbet. Tbet interacts with the transcription factor Runx1 and this interaction blocked Runx-1mediated transactivation of Rorc (Functional data in mice model) [3]. To simplify it has been decided to draw a direct interaction between Tbet and RORgt.   Activated by STAT3: Figure 4C (functional data in mice model) [4].   The development of inflammatory Th17 cells require IRF4. IRF4 mediates STAT3 and RORGt expressi
- TCR: levels 0-2. T-cell Receptor.   TCR is a molecule found on the surface of T cells, it is responsible to recognizing fragments of antigen as peptides bound to MHC II molecules [1].   The TCR chains all contain immunoreceptor tyrosine-based activation motifs (ITAMs) which are phosphorylated by the Src kinase leukocyte-specific tyrosine kinase (Lck), it is essential to start the intracellular signaling [1].   A high signal strength of TCR is achieved with a high level of MHCII.   TCR signaling components have been validated in Human CD4+ T cells.
- IL1R: levels 0-1. Activated by its subchain(s) IL1R1, IL1RAP and by its associated cytokine(s) (external IL1).
- CD28: levels 0-1. CD28, Cluster of Differentiation 28 [1].    CD28 is one of the proteins expressed on T cells that provide co-stimulatory signals required for T cell activation and survival. CD80, expressed on antigen-presenting cells interacts with CD28 to initiate the immune signal [2].    Ligand binding of CD28 induces the phosphorylation of tyrosine-containing sequences in its cytoplasmic tail by Scr-family kinases like Lck and subsequently induces its activation [3].   Validation in Human CD4+ T cell.
- Lck: levels 0-1. Lck, lymphocyte-specific protein tyrosine kinase [1], [2].   It has been proposed that ligand engagement by the TCR activates the Scr kinase Lck, which in turns phosphorylates the TCR [3].   A significant proportion of Lck in the cell constitutively associates with the coreceptor CD4. Because CD4 also interacts with MHC molecules, CD4 recruits Lck to regions that contain TCR complex, allowing the Lck activation [4].   Validation in Human CD4+ T cell.
- CD4: levels 0-1; fixed. CD4 molecule, Cluster of Differentiation 4 [1].   Glycoprotein found on the surface of immune cells such T helper cells. CD4 is a coreceptor of the TCR and assits the latter in communicating with antigen-presenting cells [2].
- Zap70: levels 0-1. ZAP70, Zeta-chain-associated protein kinase 70 [1].   Phosphorylated ITAMS (of TCR) recruit the Syk family kinase Zap70 via Src-homology-2 SH2-domain interactions [2] [3].   Lck activates and phosphorylates Zap70, after which it can transautophosphorylate and activate other vicinal Zap70 molecules [4].   Validation in Human CD4+ T cell.
- Lat: levels 0-1. Lat, Linker of Activated T cells [1]   Lat is activated by Zap70 [2] [3].
- VAV: levels 0-1. VAV, Guanine Nucleotide Exhange Factor [1],   VAV is activated by ZAP70, the VAV site (Y315) in ZAP70 is critical for antigen receptor-mediated signal transduction [2].   CD28 signaling is dependent on VAV/Slp6 complex formation and induces membrane localization of these complexes. CD28 can cooperate with VAV/SLP-76 adaptors to upregulate interleukin 2/4 transcription independently of TCR ligation [3].   LAT induces the recruitment of VAV to LAT complex [4].
- PI3K: levels 0-2. PI3K, Phosphoinositide 3 kinase class IA   Class IA PI3Ks are activated by T cell receptor and TCR signaling downstream components, such as by Ras [1].    CD28 provides T-cell costimulation and enhances PI3K activity at the immune synapse [2].   We suppose that PI3K has a high level when TCR achieve high strength (level 2 also).  Validation in Human CD4+ T cell.   A novel role for the phosphatidylinositol 3-kinase/AKT pathway in mediating induction of interleukin-6 (IL-6) in response to IL-1 is reported in [3]. Pharmacological inhibition of phosphatidylinositol 3-kinase (PI3K) inhibited IL-6 m
- SOS: levels 0-1. SOS, Son of Sevenless [1]   It is recruited by LAT through GRB2-related adapter protein, in other words, the activation of SOS requires of LAT [2].   CD28 binds the SOS exchange factor and activates it [3].
- PLCG: levels 0-1. PLCG, Phospholipase C, gamma 1[1],   The LAT-Slp76 complex acts as a platform for the recruitment of signaling effectors, one of the most important is PLCG, which interacts directly with both LAT and Slp6 [2].
- Rac: levels 0-1. RAC, Rho family of GTPases small signaling G proteins,   It is induced  by VAV  [1].
- PIP2: levels 0-1; fixed. PIP2, phosphatydylinositol-4-5-bisphosphate.   PIP2 is a negatively charged lipid that, it has a well-established role in the generation of second messengers in T cells signaling pathways [1]
- PTEN: levels 0-1. PTEN, Phosphatase and tensin homolog [1],   Indirectly, we suggest that FOXP3 induces the expression and activation of PTEN. During Treg induction, PTEN function is maintained through the stabilization of PTEN mRNA transcription and sustained protein levels [2].
- PIP3: levels 0-1. PIP3, phosphatidylinositol-3,4,5-triphosphate.   PI3K phosphorylates PIP2 to form PIP3 on the inner membrane of the cell, thus initiating the downstream signaling components, in other words, to activate PIP3, the presence of PI3K (PI3K in a high level or PI3K in a low level but without the presence of PTEN)  and PIP2 is necessary [1].   PTEN inhibits PI3K pathway, PTEN dephosphorylates PIP3 [1].
- IP3: levels 0-1. IP3, Inositol triphosphate , Diffusible second messenger,   PLCG transduces TCR signals by hydrolyzing PIP2 to yield DAG and IP3. In other words, to obtain active IP3  is necessary the presence of PLCG and PIP2 [1].
- DAG: levels 0-1. DAG, Diacylglycerol, membrane-associated lipid,  PLCG transduces TCR signals by hydrolyzing PIP2 to yield DAG and IP3. In other words, the presence of PLCG and PIP2 is necessary to obtain active DAG  [1].
- PKCO: levels 0-1. PKC0, Protein Kinase C theta  PKC0 is important for T cell activation, proliferation and cytokine production, this isotype is essential in inducing signaling pathways [1].   It is activated by PIP3 through PDK1 [2].   PKC0 is activated by DAG. Upon the initial receptor stimulation, PKC0 is recruited to plasma membrane via membrane-resident DAG binding to its C1 domain [3].
- RAS: levels 0-1. RAS, Small GTPase RAS,   DAG activates RAS through RasGRP (RAS guanyl nucleotide-releasing protein) [1].   RAS can also be activated by SOS, which is recruited to LAT via the adaptor molecule Grb2 [1].
- ERK1_2: levels 0-1. ERK1_2, Extracellular signal-regulated kinases, related with Mitogen-activated protein kinase 1 [1].  RAS is a crucial activator of MAPK signaling pathway. RAS starts activating C-Raf, followed by MEK and subsequently ERK [2] [3].   The ERK pathway is stimulated by the association of active Ras [3].   Expression of the Itk variant in primary murine T cells induced higher ERK activation and increased calcium flux following TCR stimulation compared with that of wild-type Itk, Figure 5  [4].
- c_Fos: levels 0-1. c-Fos protein, Fos proto-oncogene, AP-1 transcription factor subunit [1] [2].   It is activated by ERK cascade [3].
- AP1: levels 0-1. AP1, Activator protein 1, Transcription Factor,   MAPK signaling cascades stimulate AP1 activity via the upregulation of Fos and Jun transcription and also by direct phosphorylation of the Fos and Jun proteins [1].
- MEKK1: levels 0-1. MEKK1, Mitogen-activated protein kinase kinase kinase 1, gene MAP3K1 [1].   MEKK1 initiates the JNK and p38 signaling pathway [1]. A subgroup of MAPKKKs including the MEKK family proteins activate the MAPKKs proteins that phosphorylate JNK and p38 downstream. Downstream molecules that are activated by JNK include c-Jun [2].   MEKK1 is activated in response to growth factor stimulation of cells and by expression of activated Ras [3].  MEKK1 is activated by RAC. The JNK and p38 pathways respond to activated Rac in addition to Ras [4].
- TAK1: levels 0-1. TAK1, Transforming growth factor beta-activated kinase 1 or mitogen-activated protein kinase kinase kinase 7 MAP3K7 [1] [2].   TAK1 is activated by upstream molecules comprising PKC0  [3].   TAK1 is activated by TRAF6, Figure 4 [4].   TAK1 is involved in the IL1 signaling pathway by activating two kinase cascades; one is a MAPK cascade leading to JNK and c-Jun activation and the other is a kinase cascade composed of NFKB-inducing kinase and IkB kinases (IKK in the model), ultimately leading to NFKB activation [5].
- c_Jun: levels 0-1. c-Jun protein, Jun proto-oncogene, AP-1 transcription factor subunit [1] [2]  c-Jun is activated by JNK cascade through MEKK1 or TAK1 upstream signaling [3], Figure 2  [4].
- NFAT1: levels 0-1. NFAT1, Nuclear factor of activated T cells 2 Also named NFATp or NFATc2  [1] [2].   The production of IP3 stimulates the opening of Ca2+-permeable ion channels in the endoplasmic reticulum. This drives in NFAT induction or activation [3].
- NFKB: levels 0-1. NFKB, Nuclear factor NF-kappa-B p100 subunit [1]  Under resting conditions, NFKB is sequestred in the cytoplasm by inhibitor of KB (IkB), phosphorylation of IkB by IKK (IkB kinases complex) leads to the degradation of IkB, allowing to NFKB to translocate to the nucleus [2].
- IKK: levels 0-1. IKK, IkB kinases enzyme complex.   PKCO induces the activation of several adaptor proteins including IKK [1].   IKK may itself be regulated by additional enzymes like TAK1 Ser/Thr kinase [1].
- c_Maf: levels 0-1. c-Maf, Transcription factor Maf [1].   STAT3 binds the c-Maf promoter in CD4T cell to activate c-Maf expression, Figure 8 (Binding data in mice model) [2].
- Myd88: levels 0-1. Myd88, Myeloid differentiation primary response 88 [1] [2].   Myd88 is recruited to the IL1 receptor complex following IL1 stimulation and acts like an adaptor to bind IRAK, therefore IL1R is a an activator of Myd88, Figure 3 [3].
- IRAK1_4: levels 0-1. IRAK1-4, Interleukin1 receptor-associated kinase 1 [1] [2] and 4 [3] [4].   Myd88 is recruited to the IL1 receptor complex following IL1 stimulation and acts like an adaptor to bind IRAK, therefore Myd88 is an activator of IRAK1-4, Figure 5 [5].
- TRAF6: levels 0-1. TRAF6, TNF receptor associated factor 6 [1] [2].   Autophosphorylated IRAK1-4 interacts with TRAF6, leading to the activation of TRAF6, Figure 3 (Functional data in human cells) [3].
- Blimp1: levels 0-2. Blimp1, PR domain zinc finger protein 1, Prdm1 gene, [1] [2].   Blimp1 expression in Th17 cells is STAT3 Dependent, Figure 1 (mice model) [3].   Blimp1 is induced by IL12 in a STAT4-dependent manner, Figure 4 (mice model) [4].   Blimp1 Is upregulated by STAT5 (mice model) [5].   Naive CD4+ T cells stimulated under anti-Th1 conditions express higher levels of Blimp1 steady-state mRNA [6]. For this reason, we consider that a high level of Blimp1 is achieved when STAT3 and STA5B are present and not STAT4 (a pro-Th1 TFs).
- RunX3: levels 0-1. RunX3, Runt related transcription factor 3 [1] [2].    Runx3 expression during Th1 differentiation requires Tbet, Figure 1 (Functional data in mice) [3].
- Eomes: levels 0-1. Eomes, Eomesdermin [1] [2].   It was suggested that RunX3 induces IFNg production partly through its upregulation of Eomes expression, Figure 4 (Functional data in mice) [3].
- IRF4: levels 0-1. IRF4, Interferon Regulatory factor 4 [1] [2].  NF-KB subunits p52 and RelB are transcriptional activators of IRFA, Figure 3. The oncogenic transcription factor IRF4 is regulated by a novel CD30/NFKB positive feedback loop in peripheral T-cell lymphoma (Functional data in clinical samples) [3] .   TCR pathway is the major pathway to induce IRF4 in T cells, we suggest that AP1 is an important activator of IRF4 [4].
- AHR: levels 0-1. AHR, Aryl hydrocarbon receptor, transcription factor [1] [2].   STAT3 regulates basal and cytokine-inducible AHR expression in HepG2 cells, Figure 3 (Binding data) [3].
- MHCII: levels 0-2; fixed. Major Histocompatibility Complex class II,   MHCII molecules bind peptide fragments derived from pathogens and display them on the cell surface for recognition by the appropriate T cells through TCR. Subsequently, immune response initiates [1].  The two levels of MHCII refer to strength of interaction with peptide/MHC ligand and how it transmits the information. A high or low strength can be achieved by changing the amount or quality of peptide/MHC ligand [2]. We consider a high strength stimulation of MHCII (=2) to induce the activation of the virtual cell.
- CD80: levels 0-1; fixed. CD80, Cluster of Differentiation 80 [1].   Protein found on dendritic cells, activated B cells and monocytes and provides a costimulatory signal necessary for T cell activation and survival [2].
- NFAT2: levels 0-1. NFAT2, Nuclear factor of activated T cells 1 Also named NFATc or NFATc1  [1] [2].  NFAT activity is regulated by the concentration of intracellular Ca2+. Increases in intracellular Ca2+ lead to the dephosphorylation and nuclear import of NFAT, it means, its activation [3].   The production of IP3 stimulates the opening of Ca2+-permeable ion channels in the endoplasmic reticulum. This drives in NFAT induction or activation [3].
- NFAT4: levels 0-1. NFAT4, Nuclear factor of activated T cells 3 Also named NFATx or NFATc3 [1] [2]  The production of IP3 stimulates the opening of Ca2+-permeable ion channels in the endoplasmic reticulum. This drives in NFAT induction or activation [3].
- NFAT2A: levels 0-2. NFAT2A, Nuclear factor of activated T cells 1 isoform alpha.  Also named NFATc1 alpha,   Although the main mode of NFAT regulation is through calcium and calcineurin, NFAT2 is apparently unique in that it is also regulated at the transcriptional level through an autoregulatory loop. The mechanism is isoform specific-only one of the two NFAT2 N-terminal splice variants, NFAT2A, is under the control of an NFAT-dependent inducible promoter. Only when sufficiently high levels of NFAT2 expression are attained would the self-sustaining positive autoregulatory loop function to maintain high levels of

This is Model_Th1_Th17_November_2020 (GINsim logical model, repository sybila/biodivine-boolean-models). (part 1 of 2)